Damage-control phosphatase ARMT1 (gene VPR2, UniProt Q8MMH3, HMDBP13126); also called Acidic residue methyltransferase 1, Protein-glutamate O-methyltransferase, Sugar phosphate phosphatase ARMT1, Venom protein 2

Organism: Pimpla hypochondriaca
EC: 3.1.3.-, 2.1.1.-
Specific function: Metal-dependent phosphatase that shows phosphatase activity against several substrates, including fructose-1-phosphate and fructose-6-phosphate (By similarity). Its preference for fructose-1-phosphate, a strong glycating agent that causes DNA damage rather than a canonical yeast metabolite, suggests a damage-control function in hexose phosphate metabolism (By similarity). Has also been shown to have O-methyltransferase activity that methylates glutamate residues of target proteins to form gamma-glutamyl methyl ester residues (By similarity). Possibly methylates PCNA, suggesting it is involved in the DNA damage response (By similarity).
Domains: DUF89 (PF01937)

Gene Ontology
Cellular component: extracellular region
Molecular function: fructose 6-phosphate aldolase activity; fructose-1-phosphatase activity; protein-glutamate O-methyltransferase activity; metal ion binding

References
PMID 12727301